MNXR103268: Phosphatidylserine syntase (n-C14:1)

Reaction: CMP (MNXM1103302) + 2 H(+) (MNXM1) + Phosphatidylserine (ditetradec-7-enoyl, n-C14:1) (MNXM7664) = CDP-1,2-ditetradec-7-enoylglycerol (MNXM736325) + L-serine (MNXM737787)
Mass and charge balanced.

The same reaction in each source database:
- BiGG PSSA141 (Phosphatidylserine syntase (n-C14:1)): CMP C9H12N3O8P + H+ + Phosphatidylserine (ditetradec-7-enoyl, n-C14:1) = CDP-1,2-ditetradec-7-enoylglycerol + L-Serine
